Organism: Pseudomonas aeruginosa PAO1
Source: PAMDB

Proteins:
3-oxo-C12-homoserine lactone acylase PvdQ PvdQ (pvdQ, PA2385); NH(3)-dependent NAD(+) synthetase (nadE, PA4920); Nicotinate phosphoribosyltransferase (pncB, PA4919); nicotinate phosphoribosyltransferase (pncB2, PA4376); probable amidase (PA0704); probable amidase (PA0202); probable amidase (PA4342)

Metabolites:
Hydrogen ion; AMP; ATP; ADP; Water; NAD+; Ammonium; phosphate; diphosphate; nicotinate adenine dinucleotide; nicotinate; Niacinamide; ADP-D-ribose; L-glutamate; L-Glutamine; 5-phospho-α-D-ribose 1-diphosphate; β-nicotinate D-ribonucleotide; β-nicotinamide D-ribonucleotide

Pathway: pyridine nucleotide cycling (PYRNUCYC-PWY)